MNXR171057: geranylgeranyl-diphosphate:geranylgeranyl-diphosphate geranylgeranyltransferase (lycopaoctaene-forming)

Reaction: 2 diphosphate + NADP(+) + all-trans-lycopaoctaene = H(+) + 2 (2E,6E,10E)-geranylgeranyl diphosphate + NADPH
Mass and charge balanced.
EC numbers: 2.5.1.148 (lycopaoctaene synthase)

The same reaction in each source database:
- KEGG R12281 (geranylgeranyl-diphosphate:geranylgeranyl-diphosphate geranylgeranyltransferase (lycopaoctaene-forming)): 2 Geranylgeranyl diphosphate + NADPH + H+ <=> Lycopaoctaene + 2 Diphosphate + NADP+
- MetaCyc RXN-19160: 2 geranylgeranyl diphosphate + NADPH + H+ => lycopaoctaene + NADP+ + 2 diphosphate
- Rhea 58176: 2 (2E,6E,10E)-geranylgeranyl diphosphate + NADPH + H(+) = all-trans-lycopaoctaene + 2 diphosphate + NADP(+)
- ModelSEED rxn43861: NADPH + 2 Geranylgeranyl diphosphate = NADP + 2 PPi + H+ + lycopaoctaene
